MNXR206469: reaction in the MetaNetX namespace

Reaction: pitavastatin-M3 (MNXM1583023) + 2 H2O (WATER) = pitavastatin (MNXM160293) + O2 (MNXM735438)
Not balanced or not checked.

The same reaction in each source database:
- VMH PTVSTM3hc: O2 + pitavastatin => 2 Water + pitavastatin-M3
